Organism: Neisseria meningitidis serogroup C (strain 053442)

Sub-pathway: menaquinol from 1,4-dihydroxy-2-naphthoate
Step 2 of 2: Ubiquinone/menaquinone biosynthesis C-methyltransferase UbiE, gene ubiE (NMCC_0707), UniProt A9M3A0, EC 2.1.1.163, 2.1.1.201
  a 2-demethylmenaquinol + S-adenosyl-L-methionine = a menaquinol + S-adenosyl-L-homocysteine + H(+) [RHEA:42640]
  a 2-methoxy-6-(all-trans-polyprenyl)benzene-1,4-diol + S-adenosyl-L-methionine = a 5-methoxy-2-methyl-3-(all-trans-polyprenyl)benzene-1,4-diol + S-adenosyl-L-homocysteine + H(+) [RHEA:28286]
  Evidence for the pathway: by sequence model

Pathway: menaquinone biosynthesis (quinol/quinone metabolism) in Neisseria meningitidis serogroup C (strain 053442).
